Beeler-Reuter Mammalian Ventricular Model 1977 (CellML model, repository RichardGrayFDA/PR3V-model)

Publication: PMID 874889

This is the original unchecked version of the model imported from the previous CellML model repository, 24-Jan-2006.
In contrast to the earlier Purkinje fibre ionic current models of D. Noble (1962) and R.E. McAllister, D. Noble and R.W. Tsien (1975), the G.W. Beeler and H. Reuter 1977 model was developed to describe the mammalian ventricular action potential. Not all the ionic currents of the Purkinje fibre model are present in ventricular tissue; therefore, this model is simpler than the MNT model. The total ionic flux is divided into only four discrete, individual ionic currents (see below). The main additional feature of the Beeler-Reuter ionic current model is a representation of the intracellular calcium ion concentration.
The complete original paper reference is cited below:
Reconstruction of the action potential of ventricular myocardial fibres, Beeler, G.W. and Reuter, H. 1977 Journal of Physiology , 268, 177-210. PubMed ID: 874889
The raw CellML description of the Beeler-Reuter model can be downloaded in various formats as described in . For an example of a more complete documentation for an electrophysiological model, see The Hodgkin-Huxley Squid Axon Model, 1952.
The membrane physically contains the currents as indicated by the blue arrows in . The currents act independently and are not connected to each other. Several of the channels encapsulate and contain further components which represent activation and inactivation gates. The addition of an encapsulation relationship informs modellers and processing software that the gates are important parts of the current model. It also prevents any other components that aren't also encapsulated by the parent component from connecting to its gates, effectively hiding them from the rest of the model.
The breakdown of the model into components and the definition of encapsulation and containment relationships between them is somewhat arbitrary. When considering how a model should be broken into components, modellers are encouraged to consider which parts of a model might be re-used and how the physiological elements of the system being modelled are naturally bounded. Containment relationships should be used to provide simple rendering information for processing software (ideally, this will correspond to the layout of the physical system), and encapsulation should be used to group sets of components into sub-models.

Component membrane
  values: V = -84.624 millivolt, C = 1 microF per cm2
  d(V)/dtime = (-1 / C) * (i_Na + i_s + i_x1 + i_K1)
Component sodium_current
  values: g_Na = 4 milliS per cm2, E_Na = 50 millivolt, g_Nac = 0.003 milliS per cm2
  i_Na = (g_Na * m^3 * h * j + g_Nac) * (V - E_Na)
Component sodium_current_m_gate
  values: m = 0.011
  alpha_m = (-1) * (V + 47) / (exp((-0.1) * (V + 47)) - 1)
  beta_m = 40 * exp((-0.056) * (V + 72))
  d(m)/dtime = alpha_m * (1 - m) - beta_m * m
Component sodium_current_h_gate
  values: h = 0.988
  alpha_h = 0.126 * exp((-0.25) * (V + 77))
  beta_h = 1.7 / (exp((-0.082) * (V + 22.5)) + 1)
  d(h)/dtime = alpha_h * (1 - h) - beta_h * h
Component sodium_current_j_gate
  values: j = 0.975
  alpha_j = 0.055 * exp((-0.25) * (V + 78)) / (exp((-0.2) * (V + 78)) + 1)
  beta_j = 0.3 / (exp((-0.1) * (V + 32)) + 1)
  d(j)/dtime = alpha_j * (1 - j) - beta_j * j
Component slow_inward_current
  values: g_s = 0.09 milliS per cm2
  E_s = -82.3 - 13.0287 * ln(Cai)
  i_s = g_s * d * f * (V - E_s)
  d(Cai)/dtime = (-0.001) * i_s + 0.07 * (0.001 - Cai)
Component slow_inward_current_d_gate
  values: d = 0.003
  alpha_d = 0.095 * exp(-(V + -5) / 100) / (1 + exp(-(V + -5) / 13.89))
  beta_d = 0.07 * exp(-(V + 44) / 59) / (1 + exp((V + 44) / 20))
  d(d)/dtime = alpha_d * (1 - d) - beta_d * d
Component slow_inward_current_f_gate
  values: f = 0.994
  alpha_f = 0.012 * exp(-(V + 28) / 125) / (1 + exp((V + 28) / 6.67))
  beta_f = 0.0065 * exp(-(V + 30) / 50) / (1 + exp(-(V + 30) / 5))
  d(f)/dtime = alpha_f * (1 - f) - beta_f * f
Component time_dependent_outward_current
  i_x1 = x1 * 0.8 * (exp(0.04 * (V + 77)) - 1) / exp(0.04 * (V + 35))
Component time_dependent_outward_current_x1_gate
  alpha_x1 = 0.0005 * exp((V + 50) / 12.1) / (1 + exp((V + 50) / 17.5))
  beta_x1 = 0.0013 * exp(-(V + 20) / 16.67) / (1 + exp(-(V + 20) / 25))
  d(x1)/dtime = alpha_x1 * (1 - x1) - beta_x1 * x1
Component time_independent_outward_current
  i_K1 = 0.35 * (4 * (exp(0.04 * (V + 85)) - 1) / (exp(0.08 * (V + 53)) + exp(0.04 * (V + 53))) + 0.2 * (V + 23) / (1 - exp((-0.04) * (V + 23))))